Relations of Homo sapiens S100A2 in Comparative Toxicogenomics Database, through Pathway Commons
Gene-to-gene relations here were derived automatically, often by joining two papers through a shared chemical. They need not mean that one gene acts on the other.

S100A2 has its expression controlled by DLGAP1-AS2 [PMID 33656867]; TP53 [PMID 10094469, 15016801, 17982676].
S100A2 has its state changed by ADRA1A [PMID 17239974, 20030735]; ADRA1B [PMID 17239974, 20030735]; ADRA1D [PMID 17239974, 20030735]; ADRA2A [PMID 17239974, 20030735]; ADRA2B [PMID 17239974, 20030735]; ADRA2C [PMID 17239974, 20030735]; AGT [PMID 17239974, 18331727]; AKT1 [PMID 16094411, 17239974]; ATOX1 [PMID 21924240, 32278528]; ATP2B1 [PMID 16452157, 17239974]; ATP2B4 [PMID 16452157, 17239974]; ATP7A [PMID 11350187, 14985339, 15467011, 15923132, 21336677, 21924240 and 5 more]; ATP7B [PMID 16549536, 21924240, 24368744, 24522273, 32278528]; BCL2 [PMID 15449323, 21924240]; BDKRB1 [PMID 17239974]; BDKRB2 [PMID 15363968, 17239974, 17571167, 18054572]; C5 [PMID 17239974, 19284563, 19346296]; CA1 [PMID 17050004, 17239974, 23720494]; CASR [PMID 17041782, 17239974, 19781536, 21562303]; CAV3 [PMID 17239974, 21294223]; CCL11 [PMID 10984371, 17239974]; CCL13 [PMID 10984371, 17239974]; CCL2 [PMID 10984371, 16771778, 17239974]; CCL5 [PMID 10984371, 17239974]; CCL7 [PMID 10984371, 17239974].
S100A2 has its state changed by CCR10 [PMID 12055238, 17239974]; CCR4 [PMID 12055238, 17239974]; CCR8 [PMID 12055238, 17239974]; CCR9 [PMID 12055238, 17239974]; CD28 [PMID 14607919, 17239974]; CHRM1 [PMID 12456425, 17239974]; CHRNA7 [PMID 17239974, 21051662, 21715663]; CHRNB2 [PMID 17239974, 21715663]; CLDN3 [PMID 21924240, 23053666]; CLDN4 [PMID 21924240, 23053666]; CXCL10 [PMID 17239974, 25833952]; CXCL12 [PMID 10984371, 11872090, 17239974]; CXCL2 [PMID 17239974, 25833952]; CXCL5 [PMID 17239974, 25833952]; CXCL8 [PMID 10984371, 11298490, 15748943, 17239974]; CXCL9 [PMID 12517959, 17239974, 25833952]; CXCR1 [PMID 11298490, 12055238, 17239974]; CXCR2 [PMID 11298490, 17239974, 25833952]; CXCR3 [PMID 12055238, 12517959, 17239974, 25833952]; CXCR4 [PMID 12055238, 17239974]; CXCR5 [PMID 12055238, 17239974]; CYP2E1 [PMID 17239974, 19028543]; CYSLTR1 [PMID 8014876, 9934474, 10391245, 10462554, 10509933, 11093801 and 6 more]; CYSLTR2 [PMID 11093801, 17239974]; EDN1 [PMID 17239974, 19429182].
S100A2 has its state changed by EGF [PMID 1502195, 11527950, 17050004, 17239974]; F2 [PMID 2125206, 17239974, 22244921]; F2RL1 [PMID 16793902, 17239974, 17571167]; F2RL3 [PMID 16702038, 17239974]; GPBAR1 [PMID 17239974, 23022524]; HCAR3 [PMID 17239974, 19237584]; HRH1 [PMID 2419744, 11238657, 17239974, 19443731, 32061592]; HRH4 [PMID 11181941, 17239974, 17507084]; HSPA1B [PMID 16513158, 17050004, 17239974]; IFNA1 [PMID 16005709, 17050004, 17239974]; IFNA13 [PMID 16005709, 17050004, 17239974]; IFNG [PMID 17050004, 17239974, 19306086, 23747339, 26609140]; IL1A [PMID 1502195, 9278552, 17050004, 17239974]; IL1B [PMID 1502195, 17050004, 17239974, 23747339]; IL6 [PMID 16513158, 17050004, 17239974, 20471814, 21333594]; ITPR1 [PMID 17239974, 17241155]; KCNN4 [PMID 14985237, 17239974]; KDR [PMID 17239974]; KNG1 [PMID 10535458, 15363968, 17239974, 18054572]; LEP [PMID 10965932, 17050004, 17239974]; MCOLN1 [PMID 17050004, 17239974, 20864526]; MIR182 [PMID 17050004, 17239974, 22045813]; MIR183 [PMID 17050004, 17239974, 22045813]; MIR96 [PMID 17050004, 17239974, 22045813]; MTHFR [PMID 21924240, 24583748].
S100A2 has its state changed by NBDY [PMID 17050004, 17239974, 23720494]; NGB [PMID 17050004, 17239974, 19154338]; OR1D2 [PMID 17239974, 21454470]; P2RX3 [PMID 12694404, 17239974]; P2RX7 [PMID 17239974]; P2RY1 [PMID 12694404, 17239974]; P2RY2 [PMID 17239974]; P2RY4 [PMID 12694404, 17239974]; PAFAH1B1 [PMID 15001556, 17239974]; PDGFB [PMID 17239974, 19576918]; PKD1 [PMID 15001556, 17239974]; PKD2 [PMID 15001556, 17239974]; PLA2G1B [PMID 15528384, 17239974]; PON2 [PMID 16141008, 17239974]; PPCDC [PMID 17050004, 17239974, 23720494]; PRKCE [PMID 16793902, 17239974]; PRKD1 [PMID 15471852, 17239974]; PSEN1 [PMID 17050004, 17239974, 21239495]; PTGDR2 [PMID 16256979, 17239974]; PTGIR [PMID 17239974]; PTH [PMID 16094769, 17239974]; RYR1 [PMID 16372898, 17239974, 18719443, 19191329]; SCO1 [PMID 21563821, 21924240]; SCO2 [PMID 21563821, 21924240, 23345593]; SCT [PMID 1220513, 17239974].
S100A2 has its state changed by SELENBP1 [PMID 21924240, 23720494]; SLC11A2 [PMID 17050004, 17239974, 19306086]; SLC23A1 [PMID 20519558, 21924240]; SLC23A2 [PMID 21924240]; SLC30A1 [PMID 17050004, 17239974, 18615482]; SLC30A2 [PMID 17050004, 17065149, 17126599, 17239974, 17349999, 19494234 and 1 more]; SLC30A3 [PMID 17050004, 17239974, 17349999]; SLC30A5 [PMID 17050004, 17234632, 17239974]; SLC30A8 [PMID 16984975, 17050004, 17239974]; SLC31A1 [PMID 21924240, 25594011, 32278528]; SLC31A2 [PMID 21924240, 24522273]; SLC39A1 [PMID 11301334, 12888280, 14525987, 15322118, 17050004, 17126599 and 2 more]; SLC39A4 [PMID 12801924, 14709598, 15322118, 17050004, 17126599, 17202136 and 1 more]; SLC39A6 [PMID 12839489, 17050004, 17126599, 17239974, 18272141]; SLC39A8 [PMID 17050004, 17239974, 18390834]; SMIM1 [PMID 21924240, 23720494]; SPHK1 [PMID 17239974]; STIM1 [PMID 17239974, 18439569]; TGFA [PMID 9263032, 11527950, 17239974]; TGFB1 [PMID 15703175, 17239974]; TNF [PMID 7532385, 16513158, 17050004, 17239974, 18704935, 19306086 and 2 more]; TRPA1 [PMID 17239974, 17314320, 17684094, 19507004]; TRPC1 [PMID 17239974, 24953315]; TRPC6 [PMID 11535132, 14551041, 17239974, 21562303]; TRPM2 [PMID 17239974, 22036725].
S100A2 has its state changed by TRPM7 [PMID 17050004, 17239974, 19515901, 30770447]; TRPV1 [PMID 11606325, 16597917, 17239974, 17332266, 17508023, 19602228]; TRPV2 [PMID 17239974]; TRPV4 [PMID 17239974, 18355916]; TRPV5 [PMID 17050004, 17239974, 23747339, 23968883]; TRPV6 [PMID 17050004, 17239974, 17292493, 19996302, 21146870, 30170189]; VEGFA [PMID 14551041, 17239974, 30524369].
S100A2 is affected by (-)-demecolcine [PMID 23649840]; 17beta-estradiol [PMID 17404688, 19619570, 20660070, 23019147]; 2,3,7,8-tetrachlorodibenzodioxine [PMID 19619570]; 5-aza-2'-deoxycytidine [PMID 17200013, 17579622, 17785578]; 5-fluorouracil [PMID 15352031, 16584549, 17982676]; AM-251 [PMID 16500647]; Arsenic Trioxide [PMID 25419056]; BKM120 [PMID 36139627]; CGP 52608 [PMID 28238834]; Ca ++; Copper [PMID 21924240]; Dithiothreitol [PMID 21924240]; L-ascorbic acid [PMID 21924240]; Lasiocarpine [PMID 32234424]; MeIQx [PMID 20816883]; N(alpha)-methyl-L-tryptophan [PMID 31054353]; N-nitrosodiethylamine [PMID 21527772]; Nicotine [PMID 23825647]; O-methyleugenol [PMID 32234424]; Zinc deficiency [PMID 17239974, 18593933]; aflatoxin B1 [PMID 20106945, 32234424]; aldehyde [PMID 25014914]; aristolochic acid A [PMID 33212167]; benzo[a]pyrene [PMID 20106945, 21632981, 27901495, 32234424]; benzo[e]pyrene [PMID 30157460].
S100A2 is affected by butanal [PMID 26079696]; cadmium atom [PMID 31738976]; cadmium dichloride [PMID 21457566]; calcitriol [PMID 26485663]; chloropicrin [PMID 26352163]; copper(II) sulfate [PMID 19549813]; cyclosporin A [PMID 20106945, 22147139, 25562108]; cylindrospermopsin [PMID 24921660]; dimethylarsinous acid [PMID 23487506]; dipotassium bis[mu-tartrato(4-)]diantimonate(2-) trihydrate [PMID 28713220]; entinostat [PMID 27188386]; ethylenediaminetetraacetic acid [PMID 21924240]; formaldehyde [PMID 23649840]; glycidyl methacrylate [PMID 36641056]; methapyrilene [PMID 30157460]; methylarsonous acid [PMID 23487506]; nickel atom [PMID 25583101]; paracetamol [PMID 29067470]; pentanal [PMID 26079696]; pentetic acid [PMID 21924240]; progesterone [PMID 17404688, 19690047, 20660070, 23018184]; propanal [PMID 26079696]; quercetin [PMID 21632981]; sodium arsenite [PMID 28713220, 34032870]; sotorasib [PMID 36139627].
S100A2 is affected by trametinib [PMID 36139627]; valproic acid [PMID 23179753, 25979313, 28001369, 29154799]; zoledronic acid [PMID 24714768].
S100A2 is in a complex with RORA.